Pathway figure: Mechanism graph of the regulatory network and function of FoxM1-mediated miR-335-3p in NSC self-renewal
Paper: Transcriptional factor FoxM1-activated microRNA-335-3p maintains the self-renewal of neural stem cells by inhibiting p53 signaling pathway via Fmr1. Jiaoying Jia, et al. Stem Cell Res Ther. 2021;12:169. PMC7945216, F7
Text mining of the figure suggests these Homo sapiens genes: FMR1, CDK2, CDK4, FOXM1

Caption: The mechanism graph of the regulatory network and function of FoxM1-mediated miR-335-3p in NSC self-renewal. miR-335-3p activated by FoxM1 could suppress NSC differentiation but promote NSC self-renewal by inactivating p53 signaling pathway via binding to Fmr1
